1,2-diacyl-sn-glycerol
Type: small molecule
Organism: Homo sapiens
Identifier: CHEBI:17815

Targets:
- 1,2-diacyl-sn-glycerol (small molecule) up-regulates calcium(2+) (small molecule) (indirect). PMID 18593525
- 1,2-diacyl-sn-glycerol (small molecule) up-regulates PRKCA by binding. PMID 14967450, PMID 12954613, PMID 23630338
- 1,2-diacyl-sn-glycerol (small molecule) up-regulates the activity of PRKCA by binding. PMID 12629049
- 1,2-diacyl-sn-glycerol (small molecule) up-regulates the activity of PRKCB by binding. PMID 14967450
- 1,2-diacyl-sn-glycerol (small molecule) up-regulates the activity of PRKCD by binding. PMID 14967450
- 1,2-diacyl-sn-glycerol (small molecule) up-regulates the activity of PRKCE by binding. PMID 14967450
- 1,2-diacyl-sn-glycerol (small molecule) up-regulates the activity of PRKCH by binding. PMID 14967450
- 1,2-diacyl-sn-glycerol (small molecule) up-regulates the activity of PRKCI by binding. PMID 14967450
- 1,2-diacyl-sn-glycerol (small molecule) up-regulates the activity of PRKCQ by binding. PMID 14967450
- 1,2-diacyl-sn-glycerol (small molecule) up-regulates the activity of PRKCZ by binding. PMID 14967450
- 1,2-diacyl-sn-glycerol (small molecule) up-regulates PRKCA by chemical activation. PMID 18593525